Pathway: L-arginine biosynthesis
Organism: Bifidobacterium adolescentis (strain ATCC 15703 / DSM 20083 / NCTC 11814 / E194a)

Class: Amino-acid biosynthesis

Regulator: Arginine repressor, gene argR (BAD_0920), UniProt A1A1W8
  Location: Cytoplasm
  Function: Regulates arginine biosynthesis genes.

Sub-pathway: N(2)-acetyl-L-ornithine from L-glutamate
Step 2 of 4: Acetylglutamate kinase, gene argB (BAD_0923), UniProt A1A1X1, EC 2.7.2.8
  N-acetyl-L-glutamate + ATP = N-acetyl-L-glutamyl 5-phosphate + ADP [RHEA:14629]
  Location: Cytoplasm
  Evidence for the pathway: by sequence model

Sub-pathway: carbamoyl phosphate from bicarbonate
Step 1 of 1: Carbamoyl phosphate synthase large chain, gene carB (BAD_0536), UniProt A1A0T4, EC 6.3.4.16, 6.3.5.5
  hydrogencarbonate + L-glutamine + 2 ATP + H2O = carbamoyl phosphate + L-glutamate + 2 ADP + phosphate + 2 H(+) [RHEA:18633]
  hydrogencarbonate + NH4(+) + 2 ATP = carbamoyl phosphate + 2 ADP + phosphate + 2 H(+) [RHEA:18029]
  Cofactors: Mg(2+), Mn(2+)
  Evidence for the pathway: by sequence model

Sub-pathway: L-arginine from L-ornithine and carbamoyl phosphate
Step 2 of 3: Argininosuccinate synthase, gene argG (BAD_0919), UniProt A1A1W7, EC 6.3.4.5
  L-citrulline + L-aspartate + ATP = 2-(N(omega)-L-arginino)succinate + AMP + diphosphate + H(+) [RHEA:10932]
  Location: Cytoplasm
  Evidence for the pathway: by sequence model
